# N,N-Dimethylformamide
KEGG compound C03134
Also called: N,N-Dimethylmethanamide; DMF

Properties
Formula: C3H7NO
Exact mass: 73.0528
Mol weight: 73.09

Reactions
N,N-Dimethylformamide + H2O <=> Dimethylamine + Formate (R02509, EC 3.5.1.56)

Cross-references
CAS: 68-12-2
PubChem: 6023
ChEBI: 17741
PDB-CCD: DMF[PDBj]
J-GLOBAL: J1.923B
